# Arsenical resistance operon repressor (arsR, b3501, UniProt P37309)

Organism: Escherichia coli K-12 MG1655
General function: transcription, DNA-templated
Specific function: Transcriptional repressor for the arsEFG operon. ArsE is a trans-acting regulatory protein which controls its own expression. The repressive effect of ArsE is alleviated by oxyions of +III oxidation state of arsenic, antimony, and bismuth, as well as arsenate (As(V)) (By similarity).

## Gene Ontology
Function: DNA binding; intracellular; regulation of transcription, DNA-templated; response to arsenic-containing substance; sequence-specific DNA binding transcription factor activity; transcription, DNA-templated